U0126
Type: chemical
Organism: Homo sapiens
Identifier: CHEBI:90693

Targets:
U0126 (chemical) down-regulates MAPK7 (indirect). PMID 11782488
U0126 (chemical) down-regulates MAP2K1 by chemical inhibition. PMID 9873633, PMID 11160424
U0126 (chemical) down-regulates MAP2K2 by chemical inhibition. PMID 9873633, PMID 11160424
U0126 (chemical) down-regulates MAPK7 by chemical inhibition. PMID 11160424
U0126 (chemical) down-regulates MEK1/2 (protein family) by chemical inhibition. PMID 9873633